Pathway figure: Scheme of the signal transduction pathway in response to DNA damage
Paper: Alterations in DNA repair gene expression and their possible regulation in rat-liver regeneration. Gai-Ping Wang, et al. Genet Mol Biol. 2011 Apr-Jun;34(2):304-309. PMC3115327, Figure 3
Automatic matches of the figure's words to Homo sapiens gene names (unchecked): ATM, ATRIP, RAD1, GADD45A

Caption: Scheme of the signal transduction pathway in response to DNA damage. The genes with ↑ were up-regulated during LR, whereas those with ↓ were down-regulated.
